CUTC: innate immunity interactions
Curated in InnateDB. Organism: Homo sapiens.

- BCL6 interacts with CUTC (physical association). two hybrid, PMID 25416956